MIBiG BGC0001713: ochrobactin

Organism: Ochrobactrum anthropi (NCBI taxon 529)
Biosynthetic class: other
Locus: JYFX01000060.1, positions 1-11163
Annotation: completeness unknown, quality questionable.

Compounds
- ochrobactin: bioactivity: siderophore

Genes, in cluster order
- TR92_20425 (KIU65663.1): lysine 6-monooxygenase. predicted role: biosynthetic, additional
- TR92_20430 (KIU65664.1): IucA/IucC family protein. predicted role: biosynthetic; domains IucA_IucC
- TR92_20435 (KIU65665.1): hypothetical protein. predicted role: biosynthetic, additional
- TR92_20440 (KIU65666.1): IucA/IucC family protein. predicted role: biosynthetic; domains IucA_IucC
- TR92_20445 (KIU65667.1): MFS transporter
- TR92_20450 (KIU65668.1): RhtX rhizobactin transporter. predicted role: transport
- TR92_20455 (KIU65669.1): TonB-dependent receptor. predicted role: transport

References: PMID 25838481